Changes in lipid metabolism throughout the menstrual cycle
An Overview of the Impact of the Menstrual Cycle on Nutrient Metabolism: An Integrative Perspective. Cielo García-Montero, et al. Nutrients. 2026 Apr;18(7). PMC13074570, F4

Changes in lipid metabolism throughout the menstrual cycle. Schematic representation of phase-dependent regulation of lipid metabolism. During the estradiol (E2)-dominant follicular phase, increased insulin sensitivity, enhanced lipid oxidation flexibility, and improved lipoprotein metabolism (increased high-density lipoprotein [HDL], reduced low-density lipoprotein [LDL], and lower postprandial lipemia) are observed, supported by estrogen receptor (ER)-mediated signaling and increased mitochondrial oxidative capacity. In contrast, the progesterone (P4)-dominant luteal phase is characterized by increased lipolysis, elevated free fatty acids (FFAs), higher resting energy expenditure (REE), increased triglycerides, and mild insulin resistance, driven in part by hormone-sensitive lipase (HSL) activation and sympathetic tone. At the cellular level, hepatocytes regulate lipoprotein metabolism and very-low-density lipoprotein (VLDL) secretion; adipocytes increase lipolytic activity via HSL-mediated triglyceride breakdown; and skeletal muscle enhances fatty acid uptake and β-oxidation through carnitine palmitoyltransferase 1 (CPT1)-dependent mitochondrial pathways. Abbreviations: E2, estradiol; P4, progesterone; HDL, high-density lipoprotein; LDL, low-density lipoprotein; VLDL, very-low-density lipoprotein; FFAs, free fatty acids; REE, resting energy expenditure; ER, estrogen receptor; HSL, hormone-sensitive lipase; CPT1, carnitine palmitoyltransferase 1
